Complex: LAMTOR2-LAMTOR3-MAPK1 complex
Species: Homo sapiens
Database: CORUM
Description: The interaction between p14 and MP1 suggests a MAPK scaffolding activity localized to the cytoplasmic surface of late endosomes/lysosomes, thereby combining catalytic scaffolding and subcellular compartmentalization as means to modulate MAPK signaling within a cell (PMID: 11266467).
Synonyms: p14-Mp1-ERK2 complex
Functions: MAPK cascade; late endosome; mitogen-activated protein kinase kinase binding
Cell line: HeLa cells, Caco-2 cells
Purification: pull down; anti tag coimmunoprecipitation; cosedimentation through density gradient
Reference: PMID 11266467

Subunits (3):
- LAMTOR2 (late endosomal/lysosomal adaptor, MAPK and MTOR activator 2): Ragulator complex protein LAMTOR2
- LAMTOR3 (late endosomal/lysosomal adaptor, MAPK and MTOR activator 3): Ragulator complex protein LAMTOR3
- MAPK1 (mitogen-activated protein kinase 1): Mitogen-activated protein kinase 1
